Relations of Homo sapiens FRMD3 in Comparative Toxicogenomics Database, through Pathway Commons
Pathway Commons computed the links between genes from records about chemicals. Many just mean that two genes share a chemical or a treatment in the cited papers.

FRMD3 has its expression controlled by NOG [PMID 27188386]; PPARA [PMID 19710929].
FRMD3 is affected by 17beta-estradiol [PMID 20660070, 23019147]; 2,2',5,5'-tetrachlorobiphenyl [PMID 36804509]; 4,4'-sulfonyldiphenol [PMID 31601247]; Aflatoxin B2 alpha [PMID 30157460]; CGP 52608 [PMID 28238834]; FR900359 [PMID 37730182]; N(alpha)-methyl-L-tryptophan [PMID 31054353]; acrylamide [PMID 32763439]; all-trans-retinoic acid [PMID 23724009]; amiodarone [PMID 19774075]; aristolochic acid A [PMID 33212167]; arsenite(3-) [PMID 23974009]; benzo[a]pyrene [PMID 20106945, 21632981]; benzo[a]pyrene diol epoxide I [PMID 20018196]; bisphenol A [PMID 25181051, 31715268]; cadmium atom [PMID 35301059]; cisplatin [PMID 27392435]; coumestrol [PMID 19167446]; cyclosporin A [PMID 20106945, 21632981]; dorsomorphin [PMID 27188386]; doxorubicin [PMID 29803840]; formaldehyde [PMID 23649840]; fulvestrant [PMID 31601247]; leflunomide [PMID 28988120]; mercury dibromide [PMID 26272509, 27188386].
FRMD3 is affected by methylmercury chloride [PMID 28001369]; mono(2-ethylhexyl) phthalate [PMID 36695872]; nickel sulfate [PMID 22714537]; ochratoxin A [PMID 30559759]; p-chloromercuribenzoic acid [PMID 26272509, 27188386]; phenylmercury acetate [PMID 26272509, 27188386]; pirinixic acid [PMID 19710929]; progesterone [PMID 20660070]; protein kinase inhibitor [PMID 28003376]; quercetin [PMID 21632981]; silicon dioxide [PMID 25895662]; sodium arsenite [PMID 25879800]; sunitinib [PMID 31533062]; temozolomide [PMID 31758290]; testosterone [PMID 33359661]; trichostatin A [PMID 24935251]; triclosan [PMID 30510588]; valproic acid [PMID 23179753, 24935251, 25979313, 26272509, 27188386].
FRMD3 is in a complex with RORA.